Pathway: protein glycosylation
Organism: Giardia intestinalis (strain ATCC 50803 / WB clone C6) (Giardia lamblia)

Class: Protein modification

Member: UDP-N-acetylglucosamine--peptide N-acetylglucosaminyltransferase, gene GL50803_12081, UniProt A8BFN4, EC 2.4.1.255
  L-seryl-[protein] + UDP-N-acetyl-alpha-D-glucosamine = 3-O-(N-acetyl-beta-D-glucosaminyl)-L-seryl-[protein] + UDP + H(+) [RHEA:48904] PMID:18948359
  L-threonyl-[protein] + UDP-N-acetyl-alpha-D-glucosamine = 3-O-(N-acetyl-beta-D-glucosaminyl)-L-threonyl-[protein] + UDP + H(+) [RHEA:48908] PMID:18948359
  Location: Cytoplasm. Nucleus
  Evidence for the pathway: experimental (PMID:18948359)
Member: Di-trans,poly-cis-undecaprenyl-diphosphate synthase, gene UPPS, UniProt A8B1Z2, EC 2.5.1.31
  8 isopentenyl diphosphate + (2E,6E)-farnesyl diphosphate = di-trans,octa-cis-undecaprenyl diphosphate + 8 diphosphate [RHEA:27551] PMID:20308470, PMID:28842490
  Cofactors: Mg(2+)
  Evidence for the pathway: curator inference (PMID:20308470)
